A compound

Properties:
  Formula: C8H15N5S
  Exact mass: 213.1048
  Mol weight: 213.31

Classification:
  Pesticides > Obsolete pesticides > Herbicides > Triazine herbicides

This compound is Desmetryn.
KEGG compound C19100

Cross-references:
  CAS: 1014-69-3
  PubChem: 124489772
  ChEBI: 82222
